Left side:
- 3-methylphenol [m-cresol]: CHEBI:17231; formula C7H8O, charge 0; SMILES Cc1cccc(O)c1
- reduced [NADPH--hemoprotein reductase]: GENERIC:11964; reactive part FMNH2 (CHEBI:57618)
- O2 [dioxygen]: CHEBI:15379; formula O2, charge 0; SMILES O=O
Right side:
- 3-hydroxybenzyl alcohol: CHEBI:17069; formula C7H8O2, charge 0; SMILES OCc1cccc(O)c1
- oxidized [NADPH--hemoprotein reductase]: GENERIC:11965; reactive part FMN (CHEBI:58210)
- H2O [water]: CHEBI:15377; formula H2O, charge 0; SMILES O
- H(+) [hydron]: CHEBI:15378; formula H, charge 1; SMILES [H+]
Reaction SMILES (left to right): CC1=CC=CC(O)=C1.CC1=C(C)C=C2C(=C1)NC1=C(NC(=O)NC1=O)N2C[C@H](O)[C@H](O)[C@H](O)COP(=O)([O-])[O-].O=O>>OCC1=CC(O)=CC=C1.CC1=C(C)C=C2C(=C1)/N=C1/C(=O)[N-]C(=O)N=C1N2C[C@H](O)[C@H](O)[C@H](O)COP(=O)([O-])[O-].[H]O[H].[H+]
Status: approved, chemically balanced.

Enzymes curated in Swiss-Prot (3 proteins, 3 organisms):
- Aspergillus clavatus (strain ATCC 1007 / CBS 513.65 / DSM 816 / NCTC 3887 / NRRL 1 / QM 1276 / 107): patH, Cytochrome P450 monooxygenase patH (A1CFL5; physiological direction left-to-right; experimental; PMID:19383676)
- Penicillium expansum (Blue mold rot fungus): patH, Cytochrome P450 monooxygenase patH (A0A075TRL5; physiological direction left-to-right; experimental; PMID:30680886)
- Aspergillus aculeatus (strain ATCC 16872 / CBS 172.66 / WB 5094): acuC, Cytochrome P450 monooxygenase acuC (A0A1L9WN31; physiological direction left-to-right; curator inference; PMID:26374386)

Literature: PMID:30680886, PMID:19383676

These participants make up RHEA:62208: 3-methylphenol + reduced [NADPH--hemoprotein reductase] + O2 = 3-hydroxybenzyl alcohol + oxidized [NADPH--hemoprotein reductase] + H2O + H(+)
Cross-references: MetaCyc RXN-15470
